MNXR202882: reaction in the MetaNetX namespace

Reaction: 2-oxoglutarate + L-phosphinothricin = 4-(hydroxy(methyl)phosphoryl)-2-oxobutanoate + L-glutamate
Mass and charge balanced.
Compounds:
- 2-oxoglutarate (MNXM1368744; chebi:16810), C5H4O5, charge -2, SMILES O=C([O-])CCC(=O)C(=O)[O-]
- L-phosphinothricin (MNXM734991; chebi:142859), C5H11NO4P, charge -1, SMILES CP(=O)([O-])CC[C@H]([NH3+])C(=O)[O-]
- 4-(hydroxy(methyl)phosphoryl)-2-oxobutanoate (MNXM37235; chebi:229517), C5H7O5P, charge -2, SMILES CP(=O)([O-])CCC(=O)C(=O)[O-]
- L-glutamate (MNXM741173; chebi:29985), C5H8NO4, charge -1, SMILES [NH3+][C@@H](CCC(=O)[O-])C(=O)[O-]

The same reaction in each source database:
- Rhea 78703: 4-(hydroxy(methyl)phosphoryl)-2-oxobutanoate + L-glutamate = L-phosphinothricin + 2-oxoglutarate
